Regulated operon: ybgG
Species: Bacillus subtilis 168
Database: DBTBS 4.1

Genes
Genes Synonyms Direction Genome position Function COG ID
ybgG
- 261656..262603 COG2040E

Operon evidence: Northern blotting (1.1 kb transcript)
Reference: Satomura T, et al. (2005)

Promoters

No Data

Terminator

Terminator sequence Absolute position Position from stop codon Free energy [kcal/mol] Downstream of
CGCCGGAGTCTCGTGTCACTTTCTGACATGAGATTTTTTATTAGGAAG
        >>>>>>>>>>     <<<<<<<<<<
261583..261607
49..73
-15.9
ybgG
